TRAPPC9
Type: protein
Organism: Homo sapiens
Identifier: Q96Q05
Protein name: Trafficking protein particle complex subunit 9

Targets:
1. TRAPPC9 up-regulates the activity of IKBKB by binding. PMID 15951441
2. TRAPPC9 up-regulates the activity of MAP3K14 by binding. PMID 15951441